Caption: The generalised biosynthetic pathway of phenolic compounds.
Paper: Biological Importance of Cotton By-Products Relative to Chemical Constituents of the Cotton Plant. Mary A. Egbuta, et al. Molecules. 2017 Jan;22(1):93. PMC6155835, F9
Pathway figure: The generalised biosynthetic pathway of phenolic compounds
